2,5-dichloro-N-(2-methyl-4-nitrophenyl)benzenesulfonamide
Type: chemical
Organism: Homo sapiens
Identifier: CHEBI:125569

Targets:
- 2,5-dichloro-N-(2-methyl-4-nitrophenyl)benzenesulfonamide (chemical) down-regulates the activity of PPARD by chemical inhibition. PMID 27489280
- 2,5-dichloro-N-(2-methyl-4-nitrophenyl)benzenesulfonamide (chemical) down-regulates the activity of PPARG by chemical inhibition. PMID 27489280